HEPACAM2
Organism: Homo sapiens
Identifier: A8MVW5
Protein name: HEPACAM family member 2

Regulation collected from pathway and interaction resources:
1. E2F4 (Transcription factor E2F4) regulates transcription of HEPACAM2 [HTRIdb; PMID 17531812]

Intercellular roles and location: cell surface, extracellular, intracellular, plasma membrane transmembrane, transmembrane, transmembrane predicted